Caption: The pilin-linked disaccharide and biosynthetic pathway. Strain MS11 pilin glycosylation and pilin-linked glycan structures. (a) Pilin-linked glycan biosynthesis begins at the gonococcal cytoplasmic membrane. The pilin glycosyltransferase, PglA, transfers a galactose to a lipid-linked basal sugar, diNAcBac. The Gal(α1-3)diNAcBac lipid structure is “flipped” to the periplasm by PglF and then attached to the structural pilus subunit, PilE (at Ser63), by PglL. (b) The Gal(α1-3)diNAcBac disaccharide structure expressed on MS11 pilin when the phase-variable gene pglA expression is on.
Paper: Repurposed Drugs That Block the Gonococcus-Complement Receptor 3 Interaction Can Prevent and Cure Gonococcal Infection of Primary Human Cervical Epithelial Cells. Jessica Poole, et al. mBio. 2020 Mar-Apr;11(2):e03046-19. PMC7064771, F1
Pathway figure: Pilin-linked disaccharide and biosynthetic pathway
